Ethanolamine degradation in Salmonella paratyphi A (strain AKU_12601)

Class: Amine and polyamine degradation

Member: Ethanolamine ammonia-lyase small subunit, gene eutC (SSPA0385), UniProt B5BB46, EC 4.3.1.7
  ethanolamine = acetaldehyde + NH4(+) [RHEA:15313]
  Cofactors: adenosylcob(III)alamin
  Location: Bacterial microcompartment
  Evidence for the pathway: by sequence model
